IRC24 (SGD:S000001475)
Organism: Saccharomyces cerevisiae S288C
Type: Gene Ontology causal activity model

Annotated activities:
- IRC24 has no recorded biological process [GO_REF:0000015]
- IRC24 has oxidoreductase activity, acting on NAD(P)H, oxygen as acceptor [PMID 11796169]
Other statements:
- IRC24 (located in cytoplasm) [PMID 14562095]